protocatechualdehyde
Rattus norvegicus, Comparative Toxicogenomics Database, MeSH C005581

Interactions in context:
- protocatechualdehyde inhibits the reaction [Bleomycin results in increased expression of ACTA2 protein] (PMID 25582705)
- protocatechualdehyde inhibits the reaction [Bleomycin results in decreased expression of AGER protein] (PMID 25582705)
- protocatechualdehyde inhibits the reaction [Bleomycin results in increased expression of FGF2 protein] (PMID 25582705)
- protocatechualdehyde inhibits the reaction [Bleomycin results in increased expression of HMGB1 protein] (PMID 25582705)
